CoV nsp16 inhibitor 2a [PMID: 34257831]
Type: synthetic organic

Targets:
CoV Non-structural protein 14 (inhibitor, inhibition; pIC50 8.1; sars-cov-2; PMID 34257831)
CoV Non-structural protein 16 (inhibitor, inhibition; pIC50 8.4; sars-cov-2; PMID 34257831)